MNXR202708: reaction in the MetaNetX namespace

Reaction: S-adenosyl-L-homocysteine (MNXM1102167) + (-)-phomoidride B (MNXM1379890) + H(+) (MNXM1) + methanol (MNXM729799) = S-adenosyl-L-methionine (MNXM1363767) + phomoidride A (MNXM1379891)
Mass and charge balanced.
Compounds:
- S-adenosyl-L-homocysteine (MNXM1102167; chebi:57856), C14H20N6O5S, charge 0, SMILES NC1=NC=NC2=C1N=CN2[C@@H]1O[C@H](CSCC[C@H]([NH3+])C(=O)[O-])[C@@H](O)[C@H]1O
- (-)-phomoidride B (MNXM1379890; chebi:197432), C31H35O9, charge -1, SMILES C/C=C/CCCCC[C@H]1C=C2C34OC(=O)[C@]2(CC(=O)[O-])CC2=C(C(=O)OC2=O)[C@H]3[C@@H]1C[C@@H](C(=O)CC/C=C/C)O4
- H(+) (MNXM1; mnx:PROTON), H, charge 1, SMILES [H+]
- methanol (MNXM729799; chebi:17790), CH4O, charge 0, SMILES [H]OC([H])([H])[H]
- S-adenosyl-L-methionine (MNXM1363767; chebi:59789), C15H23N6O5S, charge 1, SMILES C[S+](CC[C@H]([NH3+])C(=O)[O-])C[C@H]1O[C@@H](N2C=NC3=C2N=CN=C3N)[C@H](O)[C@@H]1O
- phomoidride A (MNXM1379891; chebi:197433), C31H37O10, charge -1, SMILES C/C=C/CCCCC[C@H]1C=C2C3(O)OC(=O)[C@]2(CC(=O)[O-])CC2=C(C(=O)OC2=O)[C@H]3[C@@H]1C[C@H](O)C(=O)CC/C=C/C

The same reaction in each source database:
- Rhea 77659: phomoidride A + S-adenosyl-L-methionine = (-)-phomoidride B + methanol + S-adenosyl-L-homocysteine + H(+)
